Pathway figure: Activation of mTOR signalling pathway by growth factors
Paper: mTOR and Tumor Cachexia. Adrian P. Duval, et al. Int J Mol Sci. 2018 Aug;19(8):2225. PMC6121479, F3

Caption: Activation of mTOR signalling pathway by growth factors. Upon stimulation of growth factor receptors, mTORC1 is activated via the PI3K/AKT and Ras/Raf/Mek/Erk signalling pathways and stimulates anabolic processes and represses autophagy. mTORC2 activation requires PI3K. Once activated mTORC2 regulates cytoskeletal organization, cell proliferation and survival by phosphorylating members of the AGC kinases family.
